dihydrolipoic acid
Rattus norvegicus, Comparative Toxicogenomics Database, MeSH C015144

Dihydrolipoic acid results in increased activity of protein:
- Jun, Nfe2l2 (PMID 20237067)

Dihydrolipoic acid results in increased expression of protein:
- Jun, Nfe2l2 (PMID 20237067)

Dihydrolipoic acid results in increased expression of mRNA:
- Gstp1 (PMID 20237067)

Dihydrolipoic acid results in decreased activity of protein:
- Pdgfb (PMID 21251946)

Interactions in context:
- dihydrolipoic acid inhibits the reaction [TGFB1 protein results in increased expression of ACTA2 protein] (PMID 21251946)
- dihydrolipoic acid inhibits the reaction [PDGFB protein results in increased phosphorylation of AKT1 protein] (PMID 21251946)
- dihydrolipoic acid promotes the reaction [JUN protein binds to GSTP1 enhancer] (PMID 20237067)
- [dihydrolipoic acid promotes the reaction [JUN protein binds to GSTP1 enhancer]] which results in increased expression of GSTP1 mRNA (PMID 20237067, 20237067)
- dihydrolipoic acid promotes the reaction [NFE2L2 protein binds to GSTP1 enhancer] (PMID 20237067)
- [dihydrolipoic acid promotes the reaction [NFE2L2 protein binds to GSTP1 enhancer]] which results in increased expression of GSTP1 mRNA (PMID 20237067, 20237067)
- dihydrolipoic acid results in increased expression of and results in increased activity of GSTP1 protein (PMID 20237067)
- dihydrolipoic acid inhibits the reaction [TGFB1 protein results in increased phosphorylation of MAPK1 protein] (PMID 21251946)
- dihydrolipoic acid inhibits the reaction [TGFB1 protein results in increased phosphorylation of MAPK3 protein] (PMID 21251946)
- dihydrolipoic acid affects the reaction [PDGFB protein results in increased abundance of Reactive Oxygen Species] (PMID 21251946)
- dihydrolipoic acid inhibits the reaction [PDGFB protein results in increased phosphorylation of RPS6KB1 protein] (PMID 21251946)
- dihydrolipoic acid affects the reaction [TGFB1 protein results in increased abundance of Reactive Oxygen Species] (PMID 21251946)
